RAD52
Type: protein
Organism: Homo sapiens
Identifier: P43351
Protein name: DNA repair protein RAD52 homolog

Curated causal relations that act on it:
1. ABL1 (Tyrosine-protein kinase ABL1) up-regulates the activity of RAD52 by phosphorylation at Tyr104 (DLNNGKFyVGVCAFV).
  Evidence (PMID 12379650; Homo sapiens, HEK-293 cell): We show here that c-Abl tyrosine kinase associates with and phosphorylates Rad52 on tyrosine 104. Importantly, the very same site of Rad52 is phosphorylated on exposure of cells to ionizing radiation (IR).
  Evidence (PMID 12379650; Homo sapiens, HEK-293 cell): C-Abl tyrosine kinase associates with and phosphorylates Rad52 on tyrosine 104. he functional significance of c-Abl-dependent phosphorylation of Rad52 is underscored by our findings that cells that express the phosphorylation-resistant Rad52 mutant, in which tyrosine 104 is replaced by phenylalanine, exhibit compromised nuclear foci formation in response to IR.
2. BCR-ABL (fusion protein) up-regulates the activity of RAD52 by phosphorylation at Tyr104 (DLNNGKFyVGVCAFV).
  Evidence (PMID 23836560; Homo sapiens): Have found that BCR-ABL1 interacts with the C-terminal portion of RAD52, resulting in tyrosine phosphorylation of Y104 located in RAD52 DNA II and enhanced nuclear foci formation